FadR regulon
Haemophilus ducreyi 35000HP, RegPrecise 3

Biological process: Fatty acid degradation
Effector: Palmitoyl-CoA; Oleoyl-CoA
Regulator family: GntR/Others
Regulator locus tag: HD1727
Regulog: FadR - Pasteurellales
Regulator type: Transcription factor
Regulation mode: repressor (activator)
Size: 2 genes in 2 operons
Method: comparative genomics reconstruction; positions are relative to the first gene's start codon

Regulated operons:
Operon fadL
  Site: GACTGGTCTGAACTCTA at -156 (score 5.6)
  fadL (HD1078): Long-chain fatty acid transport protein
Operon fabA
  Site: AACTGATCGGATTTGCT at -116 (score 4.8)
  fabA (HD0181): 3-hydroxydecanoyl-[acyl-carrier-protein] dehydratase (EC 4.2.1.60)
